MNXR157121: EX stfrnB

Reaction: Staphyloferrin B [side 1] = Staphyloferrin B [side 2]
Mass and charge balanced. Transport between compartments.
Compounds:
- Staphyloferrin B (MNXM1094149; biggM:stfrnB)

The same reaction in each source database:
- BiGG EX_stfrnB_e (EX stfrnB): Staphyloferrin B [model boundary] = Staphyloferrin B [extracellular]
- BiGG STFRNBt: Staphyloferrin B [extracellular] = Staphyloferrin B [cytosol]
